Organism: Homo sapiens
Category: Metabolite Pathway / Metabolic

## Description
Trolamine salicylate is a drug that is not metabolized by the human body as determined by current research and biotransformer analysis. Trolamine salicylate passes through the liver and is then excreted from the body mainly through the kidney.

## Proteins
Solute carrier organic anion transporter family member 1B1 (SLCO1B1, Q9Y6L6)

## Compounds and other labels in the diagram
Liver

## References
PMID 29126136, PMID 10358072, PMID 10601278, PMID 10644574

Pathway: Trolamine salicylate Drug Metabolism (SMP0130592, PW132260)